MNXR170913: (S)-N-methylcanadine 1-hydroxylase

Reaction: reduced [NADPH--hemoprotein reductase] (MNXM1090405) + (S)-cis-N-methylcanadine (MNXM732956) + O2 (MNXM735438) = oxidized [NADPH--hemoprotein reductase] (MNXM1090406) + (S)-1-hydroxy-N-methylcanadine (MNXM1372180) + H2O (WATER)
Not balanced or not checked.
EC numbers: 1.14.14.166 ((S)-N-methylcanadine 1-hydroxylase)

The same reaction in each source database:
- Rhea 57376: (S)-cis-N-methylcanadine + reduced [NADPH--hemoprotein reductase] + O2 = (S)-1-hydroxy-N-methylcanadine + oxidized [NADPH--hemoprotein reductase] + H2O + H(+)
